APBA3: pathway-derived functional interactions
Reactome functional interaction network. Organism: Homo sapiens.

- APBA3 is acted on by [expression control] CTCF.
- APBA3 is functionally linked, without direction, to [same complex, shared input] APP, NRXN1, NRXN2, NRXN3.
- APBA3 is functionally linked, without direction, to [same complex] STX1A, STXBP1.